Pathway figure: Sulfur metabolism in C
Paper: S-box and T-box riboswitches and antisense RNA control a sulfur metabolic operon of Clostridium acetobutylicum. Gaëlle André, et al. Nucleic Acids Res. 2008 Oct;36(18):5955-5969. PMC2566862, F1

Caption: Sulfur metabolism in C. acetobutylicum. The genes controlled by antisense RNAs are underlined. ‘S-box’ indicates the genes controlled by an S-box riboswitch. And ‘Tcys-box’ indicates the genes controlled by a cysteine-specific T-box system. A question mark indicates the genes probably involved in this pathway. AdoMet, S-adenosyl-methionine; Serine O-acetyltransferase, cysE; OAS-thiol-lyase, cysK; methionine adenosyltransferase, metK; adenosylhomocysteine nucleosidase, mtnN; S-ribosylhomocysteine lyase, luxS; cystathionine β-synthase, mccA; cystathionine γ-lyase, mccB; homoserine acetyl-transferase, metA; cystathionine γ-synthase, metI; cystathionine β-lyase, metC and patB; methionine synthase, metH; ATP sulfurylase, cysDN; APS kinase, cysC; anaerobic sulfite reductase, asrABC (,). The cac numbers for C. acetobutylicum genes correspond to those of AcetoList (http://bioinfo.hku.hk/GenoList/index.pl?database=acetolist) ().
